# Polycomb repressive complex 1, RING1-PCGF4-CBX6-PHC3 variant
Organism: Homo sapiens
Complex Portal accession: CPX-7511
Also called: RING1A-BMI1-CBX6-PHC3 complex; Canonical PRC1 complex; cPRC1.4 complex

E3 ubiquitin-protein ligase that acts as a transcriptional repressor by mediating the monoubiquitination of Lys-119 of histone H2A, compacting chromatin, stalling RNA polymerase II and transcriptionally silencing genes. CBX6 is critical for development, balancing embyronic stem cell pluripotency and differentiation, and is recruited to chromatin independently of H3K27me3.

Properties: The RING1 and PCGF components associate through extensive contacts between partially hydrophilic surfaces of their RING fingers, forming a heterodimeric RING ubiquitin ligase. The Ub-like motif in RING1 binds the CBX protein. Ub-like motifs of PCGF2/4 proteins bind PHC family members. PRC1 aggregates may form in a cooperativity-driven, hierarchical manner, for example through heterodimerization of RING1-RING2. MBT domain (IPR004092) proteins are often found associated with these complexes.

Gene Ontology: heterochromatin formation (GO:0031507); chromatin (GO:0000785); PRC1 complex (GO:0035102); negative regulation of DNA-templated transcription (GO:0045892); histone ubiquitin ligase activity (H2A-K119 specific) (GO:0140862)

Components:
1. CBX6 (Chromobox protein homolog 6, UniProt O95503)
2. BMI1 (Polycomb complex protein BMI-1, UniProt P35226)
3. RING1 (E3 ubiquitin-protein ligase RING1, UniProt Q06587)
4. PHC3 (Polyhomeotic-like protein 3, UniProt Q8NDX5)

EC: 2.3.2.27
Evidence: biological system reconstruction evidence based on inference from background scientific knowledge used in manual assertion (ECO:0005547)
References: PMID 26711500, PMID 28087428, PMID 29089522, PMID 33202645, PMID 34680880